Lef1 (MGI:MGI:96770)
GO-CAM causal activity model. Organism: Mus musculus.

Annotated activities:
- Lef1 has DNA binding [direct assay: PMID 16936075]
- Lef1 has DNA-binding transcription factor activity [direct assay: PMID 16936075]
- Lef1 has DNA-binding transcription factor activity; input Dll1 [direct assay: PMID 15545629]
- Lef1 has DNA-binding transcription factor activity, RNA polymerase II-specific [genetic interaction: PMID 15729346]
- Lef1 has DNA-binding transcription repressor activity, RNA polymerase II-specific; input Ccnd1; input Cul1; input Fzd1; input Lrp5; input Myc; input Wnt9a; occurs in chondrocyte [mutant phenotype: PMID 30659184]
- Lef1 has RNA polymerase II cis-regulatory region sequence-specific DNA binding; input Dll1 [direct assay: PMID 15545629]
- Lef1 has chromatin binding; input Ltf; occurs in glandular secretory epithelial cell; occurs in uterine gland [direct assay: PMID 18202148]
- Lef1 has chromatin binding; input Mmp7; occurs in glandular secretory epithelial cell; occurs in uterine gland [direct assay: PMID 18202148]
- Lef1 has chromatin binding; input Mitf [direct assay: PMID 15024079]
- Lef1 has chromatin binding; input Pou1f1; occurs in future neurohypophysis [direct assay: PMID 16678101]
- Lef1 has chromatin binding; input Myc; occurs in glandular secretory epithelial cell; occurs in uterine gland [direct assay: PMID 18202148]
- Lef1 has chromatin binding; input Ccnd1; occurs in glandular secretory epithelial cell; occurs in uterine gland [direct assay: PMID 18202148]
- Lef1 has chromatin binding; input Pou3f2 [direct assay: PMID 15024079]
- Lef1 has chromatin binding; input Cdkn1a; occurs in glandular secretory epithelial cell; occurs in uterine gland [direct assay: PMID 18202148]
- Lef1 has chromatin binding; input Ihh [direct assay: PMID 16818445]
- Lef1 has cis-regulatory region sequence-specific DNA binding; input Dll1 [direct assay: PMID 15545629]
- Lef1 acts causally upstream of or within mammary gland development (results in development of mammary gland) [mutant phenotype: PMID 16678815]
- Lef1 acts causally upstream of or within vasculature development (results in development of capillary) [mutant phenotype: PMID 16163358]
- Lef1 acts causally upstream of or within forebrain radial glial cell differentiation (occurs in forebrain; results in acquisition of features of radial glial cell) [genetic interaction: PMID 14715945]
- Lef1 acts causally upstream of or within trachea gland development [mutant phenotype: PMID 10498680]
- Lef1 acts in canonical Wnt signaling pathway (occurs in pro-B cell) [genetic interaction: PMID 10933391]
- Lef1 acts causally upstream of or within regulation of Wnt signaling pathway [genetic interaction: PMID 10090727]
- Lef1 acts causally upstream of or within vasculature development (results in development of eye) [mutant phenotype: PMID 16163358]
- Lef1 acts causally upstream of or within formation of radial glial scaffolds (occurs in forebrain) [genetic interaction: PMID 14715945]
- Lef1 acts causally upstream of or within apoptotic process involved in blood vessel morphogenesis (occurs in capillary) [mutant phenotype: PMID 16163358]
- Lef1 acts causally upstream of or within cell development (occurs in melanocyte) [genetic interaction: PMID 15729346]
- Lef1 acts causally upstream of or within apoptotic process involved in blood vessel morphogenesis (occurs in eye) [mutant phenotype: PMID 16163358]
- Lef1 acts causally upstream of or within dentate gyrus development [mutant phenotype: PMID 10631168]
- Lef1 acts causally upstream of or within negative regulation of transcription by RNA polymerase II [direct assay: PMID 16678101]
- Lef1 acts causally upstream of or within forebrain neuroblast division (occurs in dentate gyrus) [genetic interaction: PMID 14715945]
- Lef1 acts causally upstream of or within regulation of cell-cell adhesion [mutant phenotype: PMID 19154719]
- Lef1 acts causally upstream of or within alpha-beta T cell differentiation (occurs in thymus) [genetic interaction: PMID 9462507]
- Lef1 acts causally upstream of or within regulation of transcription by RNA polymerase II (input Ncam1) [direct assay: PMID 11696550]
- Lef1 acts causally upstream of or within positive regulation of chondrocyte proliferation [mutant phenotype: PMID 30659184]
- Lef1 acts causally upstream of or within apoptotic process involved in morphogenesis (occurs in epithelial cell; occurs in upper jaw tooth) [mutant phenotype: PMID 15649466]
- Lef1 acts causally upstream of or within positive regulation of transcription by RNA polymerase II [direct assay, mutant phenotype: PMID 12475749, PMID 17284610]
- Lef1 acts causally upstream of or within negative regulation of transcription by RNA polymerase II (input Cul4a) [direct assay: PMID 19056892]
- Lef1 acts causally upstream of or within apoptotic process involved in morphogenesis (occurs in lower jaw tooth; occurs in epithelial cell) [mutant phenotype: PMID 15649466]
- Lef1 acts causally upstream of or within face morphogenesis [genetic interaction: PMID 17699607]
- Lef1 acts causally upstream of or within BMP signaling pathway [direct assay: PMID 9769173]
- Lef1 acts causally upstream of or within somitogenesis [genetic interaction: PMID 10090727]
- Lef1 acts causally upstream of or within hippocampus development [mutant phenotype: PMID 10631168]
- Lef1 acts causally upstream of or within positive regulation of transcription by RNA polymerase II (input Rac1) [genetic interaction: PMID 15094381]
- Lef1 acts causally upstream of or within positive regulation of transcription by RNA polymerase II (input Dll1) [direct assay: PMID 15545629]
- Lef1 acts in canonical Wnt signaling pathway [direct assay: PMID 9769173]
- Lef1 acts causally upstream of or within negative regulation of DNA-templated transcription [direct assay: PMID 12551949]
- Lef1 acts causally upstream of or within odontogenesis of dentin-containing tooth [mutant phenotype: PMID 12502739]
- Lef1 acts causally upstream of or within embryonic limb morphogenesis [genetic interaction: PMID 10090727]
- Lef1 acts causally upstream of or within positive regulation of Wnt signaling pathway (occurs in chondrocyte) [mutant phenotype: PMID 30659184]
- Lef1 acts causally upstream of or within B cell proliferation (acts on population of pro-B cell) [mutant phenotype: PMID 10933391]
- Lef1 acts causally upstream of or within sprouting angiogenesis [mutant phenotype: PMID 19154719]
- Lef1 acts causally upstream of or within positive regulation of DNA-templated transcription [mutant phenotype: PMID 30659184]
- Lef1 acts causally upstream of or within branching involved in blood vessel morphogenesis (occurs in retina blood vessel) [mutant phenotype: PMID 19154719]
- Lef1 acts causally upstream of or within tongue development (results in development of fungiform papillae) [mutant phenotype: PMID 17284610]
- Lef1 acts causally upstream of or within anatomical structure regression [mutant phenotype: PMID 16163358]
- Lef1 acts causally upstream of or within chorio-allantoic fusion [genetic interaction: PMID 10090727]
- Lef1 acts causally upstream of or within T cell receptor V(D)J recombination [genetic interaction: PMID 9462507]
- Lef1 acts in canonical Wnt signaling pathway (occurs in glandular secretory epithelial cell; occurs in mammary gland epithelium) [mutant phenotype: PMID 16678815]
- Lef1 acts causally upstream of or within negative regulation of striated muscle tissue development [direct assay: PMID 16936075]
- Lef1 acts causally upstream of or within paraxial mesoderm formation [genetic interaction: PMID 10090727]
- Lef1 acts causally upstream of or within sensory perception of taste [mutant phenotype: PMID 17284610]
- Lef1 has protein binding; input Pbxip1; occurs in nucleus [physical interaction: PMID 30659184]
- Lef1 has protein binding; input Tle4 [physical interaction: PMID 15729346]
- Lef1 has protein binding; input Pias4 [physical interaction: PMID 11731474]
- Lef1 has protein binding; input Tcf7l1 [physical interaction: PMID 18202148]
- Lef1 has protein binding; input Alx4 [physical interaction: PMID 11696550]
- Lef1 has protein binding; input Esr1 [physical interaction: PMID 18202148]
- Lef1 has sequence-specific DNA binding; input Msgn1 [direct assay: PMID 21750544]
- Lef1 has sequence-specific DNA binding [direct assay: PMID 22235033]
- Lef1 has transcription cis-regulatory region binding [direct assay: PMID 19056892]
- Lef1 has transcription factor binding; input Runx1 [physical interaction: PMID 12551949]
- Lef1 has transcription factor binding; input Runx2 [physical interaction: PMID 12551949]
Other statements:
- Lef1 (located in cytoplasm (part of mammary gland epithelium; part of epithelial cell)) [direct assay: PMID 14623238]
- Lef1 (located in nucleus (part of basal cell of epidermis)) [direct assay: PMID 22935613]
- Lef1 (located in nucleus (part of hair follicle dermal papilla cell)) [direct assay: PMID 22935613]
- Lef1 (located in nucleus (part of hair follicle)) [direct assay: PMID 10498690]
- Lef1 (located in nucleus (part of hair follicle; part of keratinocyte)) [direct assay: PMID 22935613]
- Lef1 (located in nucleus (part of mammary gland epithelium; part of epithelial cell)) [direct assay: PMID 14623238]
- Lef1 (located in nucleus (part of mammary mesenchyme; part of epithelial cell)) [direct assay: PMID 14623238]
- Lef1 (located in nucleus (part of uterine gland; part of glandular secretory epithelial cell)) [direct assay: PMID 18202148]
- Lef1 (located in nucleus) [direct assay: PMID 7537238]
- Lef1 (part of transcription regulator complex (part of chondrocyte)) [direct assay: PMID 30659184]
- Lef1 (part of transcription regulator complex) [physical interaction: PMID 11696550]